# The Coronavirus Viroporin E Protein (Viroporin E) Family (TC 1.A.65)

Transporter Classification Database family. Class 1: Channels/Pores; subclass 1.A: α-Type Channels.

Viroporins are a growing family of viral proteins able to enhance membrane permeability, promoting virus budding. The viroporin activity of the E protein from murine hepatitis virus (MHV), a member of the coronaviruses, resulted in exit of labeled nucleotides from E. coli cells to the cytoplasm upon expression of MHV E. In addition, enhanced entry of the antibiotic hygromycin B occurred at levels comparable to those observed with the viroporin 6K from Sindbis virus. Mammalian cells are also readily permeabilized by the expression of the MHV E protein. Finally, brefeldin A powerfully blocks the viroporin activity of the E protein in BHK cells, suggesting that an intact vesicular system is necessary for this coronavirus to permeabilize mammalian cells (Madan et al., 2005). The E protein has been described as a cation-selective Ca2+ channel (Harrison et al. 2022). The E channel maintains its multi-ionic non-specific neutral character even in concentrated solutions of Ca2+. In contrast to previous studies, Surya et al. 2023 found no evidence that SARS-CoV-2 E channel activation requires a particular voltage, high calcium concentrations or low pH, in agreement with available data from SARS-CoV-1 E. In addition, sedimentation velocity experiments suggest that the E channel population is mostly pentameric, but very dynamic and probably heterogeneous, consistent with the broad distribution of conductance values typically found in electrophysiological experiments. The latter has been explained by the presence of proteolipidic channel structures (Surya et al. 2023).

More recently, coronavirus (CoV) envelope (E) protein ion channel activity was determined in channels formed in planar lipid bilayers by peptides representing either the transmembrane domain of severe acute respiratory syndrome CoV (SARS-CoV) E protein, or the full-length E protein. Both of them formed voltage-independent ion-conductive pores with symmetric ion transport properties (Verdiá-Báguena et al., 2012). Mutations N15A and V25F located in the transmembrane domain prevented ion conductivity. E protein derived channels showed no cation preference in non-charged lipid membranes, whereas they behaved as pores with mild cation selectivity in negatively-charged lipid membranes. Thus, the ion conductance was controlled by the lipid composition of the membrane. Lipid charge also regulated the selectivity of a HCoV-229E E protein derived peptide. These results suggested that the lipids are functionally involved in E protein ion channel activity, forming a protein-lipid pore (Verdiá-Báguena et al. 2013). Refinement of the e-protein structure in a native-like environment by molecular dynamics simulations has been achieved, and it shows that it induced local membrane curvature while decreasing local lipid order (Yang et al. 2022). The SARS-CoV-2 envelope protein forms clustered pentamers in lipid bilayers (Somberg et al. 2022).

HydroDock can build hydrated drug-target complexes from scratch. The program requires only the dry target and drug structures and produces their complexes with appropriately positioned water molecules. As a test application of the protocol, Zsidó et al. 2021 built the structures of amantadine derivatives in complex with the influenza M2 transmembrane ion channel. The repositioning of amantadine derivatives from this influenza target to the SARS-CoV-2 envelope protein was also investigated. Excellent agreement was observed between experiments and the structures determined by HydroDock. The atomic resolution complex structures showed that water plays a similar role in the binding of amphipathic amantadine derivatives to transmembrane ion channels of both influenza A and SARS-CoV-2. While the hydrophobic regions of the channels capture the bulky hydrocarbon group of the ligand, the surrounding waters direct its orientation parallel with the axes of the channels via bridging interactions with the ionic ligand head (Zsidó et al. 2021). Mechanisms of host-membrane permeabilization by viroporins has been reviewed (Alcaraz and Nieva 2025).

The generalized reaction catalyzed by the MHV E protein is:

small molecules (out) small molecules (in)